The glucocorticoid receptor and nitric oxide signaling pathways
Transcriptome modulation by hydrocortisone in severe burn shock: ancillary analysis of a prospective randomized trial. Jonathan Plassais, et al. Crit Care. 2017;21:158. PMC5473974, F2

Modulation of the glucocorticoid receptor and nitric oxide signaling pathways. a Graphical representation of the glucocorticoid receptor (GR) pathway was performed through Ingenuity Pathway Analysis. The relative modulation of gene expression between burn patients and healthy volunteers (HV) is color coded from green (the gene is less expressed in patients with burns) to red (the gene is more expressed in patients with burns). b, c To focus on the effect of hydrocortisone administration, a zoom was performed on the targets of the glucocorticoid receptor, according to analysis 1 (placebo-treated burn patients vs. HV (b)) or analysis 2 (hydrocortisone-treated patients vs. placebo-treated patients (c)). d Summary of the effect of hydrocortisone administration on the gene expression for the nitric oxide mediated signal transduction pathway [GO:0007263] in HV (green), hydrocortisone-treated patients (red) or placebo-treated patients (blue). Statistical significance of the observed differences was assessed using repeated measures analysis of variance taking into account treatment, time and gene (probes) effects. We observed significant modulation over time (p value < 10 -6), and according to hydrocortisone administration (p value < 10 -6). S1 to S4 sample times day 0, day 1, day 5 and day 7, respectively

Possible Homo sapiens genes, matched automatically to the figure's text: AGT, TBP, ADRB2, AR
Possible Mus musculus genes, matched automatically to the figure's text: cod, Agt, Tbp, Adrb2, Ar
